MARCHF7: pathway-derived functional interactions
Reactome functional interaction network. Organism: Homo sapiens.

- MARCHF7 is acted on by [expression control] BRCA1.